Relations of Homo sapiens YARS1 in PathBank, through Pathway Commons
These relations were computed from reaction records, so a cited paper may support only one of the underlying steps.

YARS1 catalyses a step that precedes the step catalysed by ADSL; AK1; AMPD1 [PMID 1429593, 9857047, 14671330, 16429158]; APRT; ASNS; DARS1; ENPP1; EPRS1; NARS1; PRPS1L1; SEPHS2.